unm_tj2a (ZFIN:ZDB-GENE-070117-517)
GO-CAM causal activity model. Organism: Danio rerio.

Annotated activities:
- ZDB-GENE-070117-517 acts causally upstream of or within determination of left/right symmetry [PMID 9334285]
- ZDB-GENE-070117-517 acts causally upstream of or within heart jogging [PMID 9334285]
- ZDB-GENE-070117-517 acts causally upstream of or within heart looping [PMID 9334285]
- ZDB-GENE-070117-517 acts causally upstream of or within embryonic heart tube morphogenesis [PMID 9334285]